Organism: Homo sapiens
Modification: phosphorylation

Substrates and sites (the sources may list a subunit or partner of the modifying enzyme):
DOCK6: Ser1194 [SIGNOR; PMID 23462102]

Enzyme: PPP2R2A
Protein name: Serine/threonine-protein phosphatase 2A 55 kDa regulatory subunit B alpha isoform